2-hydroxyadonixanthin (cpd33756) in ModelSEED biochemistry

formula C40H54O4, charge 0, mass 598.864; SMILES CC1=C(/C=C/C(C)=C/C=C/C(C)=C/C=C/C=C(C)/C=C/C=C(C)/C=C/C2=C(C)C(=O)C(O)[C@H](O)C2(C)C)C(C)(C)CC(O)C1; InChIKey GCRJKTDIGQEUQY-BNIOOLKBSA-N

MetaCyc CPD-17662

Formed in:
- NADH + O2 + H+ + Adonixanthin => H2O + NAD + 2-hydroxyadonixanthin (rxn42469)
Consumed in:
- NADH + O2 + H+ + 2-hydroxyadonixanthin => H2O + NAD + 2,2'-dihydroxyadonixanthin (rxn40656)